MNXR131211: beta-glucosidase

Reaction: beta-D-glucose + estrone = Estrone-3-beta-D-glucose + H2O
Not balanced or not checked.
Compounds:
- beta-D-glucose (MNXM1364060; chebi:15903), C6H12O6, charge 0, SMILES OC[C@H]1O[C@@H](O)[C@H](O)[C@@H](O)[C@@H]1O
- estrone (MNXM734122; chebi:17263), C18H22O2, charge 0, SMILES C[C@]12CC[C@@H]3C4=C(C=C(O)C=C4)CC[C@H]3[C@@H]1CCC2=O
- Estrone-3-beta-D-glucose (MNXM167711; sabiorkM:27544)
- H2O (WATER; mnx:WATER), H2O, charge 0, SMILES [H]O[H]
EC numbers: 3.2.1.21 (beta-glucosidase)

The same reaction in each source database:
- SABIO-RK 12305: H2O + Estrone-3-beta-D-glucose = beta-D-Glucose + Estrone
